MNXR202420: reaction in the MetaNetX namespace

Reaction: 2 PMF [side 1] + glycyl-L-leucine [side 1] = 2 PMF [side 2] + glycyl-L-leucine [side 2]
Mass and charge balanced. Transport between compartments.
Compounds:
- PMF (MNXM01; mnx:PMF), H, charge 1, SMILES [H+]
- glycyl-L-leucine (MNXM126241; chebi:143163), C8H16N2O3, charge 0, SMILES CC(C)C[C@H](NC(=O)C[NH3+])C(=O)[O-]

The same reaction in each source database:
- Rhea 76167: glycyl-L-leucine(out) + 2 H(+)(out) = glycyl-L-leucine(in) + 2 H(+)(in)
